# 3,3'-Dichloro-4,4'-diaminodiphenyl ether
KEGG compound C19226

Properties
- Formula: C12H10Cl2N2O
- Exact mass: 268.0170
- Mol weight: 269.12

Cross-references
- CAS: 28434-86-8
- PubChem: 124489898
- ChEBI: 82316
